alpha-D-Aldosyl beta-D-fructoside (cpd02593) in ModelSEED biochemistry

formula C12H22O11, charge 0, mass 342.0; SMILES OC[C@H]1O[C@H](O[C@]2(CO)O[C@H](CO)[C@@H](O)[C@@H]2O)C(O)C(O)C1O; InChIKey CZMRCDWAGMRECN-VGJZKMFDSA-N

Synonyms: CPD-10463; alpha-D-Aldosyl1 beta-D-fructoside; alpha-D-Aldosyl2 beta-D-fructoside; alpha-D-aldosylbeta-D-fructoside; an alpha-D-aldosyl-beta-D-fructoside

KEGG C04219; MetaCyc CPD-10463

Formed in:
- H2O [inside] + ATP [inside] + alpha-D-Aldosyl beta-D-fructoside [outside] => ADP [inside] + Phosphate [inside] + H+ [inside] + alpha-D-Aldosyl beta-D-fructoside [inside] (rxn18491, EC 3.6.3.18)
- alpha-D-Aldosyl beta-D-fructoside [outside] <=> alpha-D-Aldosyl beta-D-fructoside [inside] (rxn29386)
- H+ [outside] + alpha-D-Aldosyl beta-D-fructoside [outside] <=> H+ [inside] + alpha-D-Aldosyl beta-D-fructoside [inside] (rxn29559)
- alpha-D-Aldosyl beta-D-fructoside + D-Aldose <=> alpha-D-Aldosyl beta-D-fructoside + D-Aldose (rxn60732)
- alpha-D-Aldosyl beta-D-fructoside + D-Aldoses <=> alpha-D-Aldosyl beta-D-fructoside + D-Aldoses (rxn60742)